CD28
Organism: Homo sapiens
Protein name: T-cell-specific surface glycoprotein CD28

Ligands in cell-cell communication lists:
- CD86 (T-lymphocyte activation antigen CD86): listed by Baccin 2019 (via LIANA), CellChatDB (via LIANA), CellChatDB v2, CellPhoneDB v5, CellTalkDB, Cellinker (via LIANA), ConnectomeDB2025, ICELLNET (via LIANA), ICELLNET v2, LIANA consensus, LRdb, NicheNet v1, NicheNet v2, OmniPath ligrecextra, connectomeDB2020, iTALK; CD86 signalling; cell-cell contact; ligand-receptor; Checkpoint: B7; plasma membrane; secreted ligand; stimulation; checkpoint; PMID 23954143, 18205792, 33363541, 7534620, 9184909, 22437870, 21530327, 21487479, 7513726, 11021528, 21931534
- CD80 (T-lymphocyte activation antigen CD80): listed by CellChatDB (via LIANA), CellChatDB v2, CellPhoneDB v5, Cellinker (via LIANA), ConnectomeDB2025, ICELLNET (via LIANA), ICELLNET v2, LIANA consensus, LRdb, NicheNet v1, NicheNet v2, OmniPath ligrecextra, connectomeDB2020, iTALK; CD80 signalling; cell-cell contact; ligand-receptor; Checkpoint: B7; plasma membrane ligand; stimulation; checkpoint; PMID 23954143, 7545666, 17953528, 22437870, 2164219, 21982860, 7964482, 1847722, 21530327, 21487479, 15610849
- ICOSLG (ICOS ligand): listed by CellChatDB (via LIANA), CellChatDB v2, Cellinker (via LIANA), ConnectomeDB2025, ICELLNET (via LIANA), ICELLNET v2, LIANA consensus, NicheNet v1, NicheNet v2, OmniPath ligrecextra, connectomeDB2020; ICOS signalling; cell-cell contact; KEGG: hsa04514; Checkpoint: B7; plasma membrane ligand; PMID 21530327, 23470321, 32589946
- IL12A (Interleukin-12 subunit alpha): listed by CellTalkDB, Cellinker (via LIANA), LIANA consensus, LRdb, NicheNet v1, NicheNet v2, OmniPath ligrecextra, Ramilowski 2015, iTALK; literature supported; predicted; cytokine; PMID 7516408
- IL10 (Interleukin-10): listed by NicheNet v1; predicted
- IL21 (Interleukin-21): listed by NicheNet v1; predicted
- PTPRC (Receptor-type tyrosine-protein phosphatase C): listed by NicheNet v1; predicted